benzotrichloride
Mus musculus, Comparative Toxicogenomics Database, MeSH C018847

Benzotrichloride results in increased mutagenesis of gene:
- Kras (PMID 8508514)
